A lipid-related gene of Arabidopsis thaliana (LIPID MAPS Proteome Database).

EC Number: 6.2.1.-
Function: May act as an acid--thiol ligase that activates carboxylic acids by forming acyl-CoAs. {ECO:0000250}.
Similarity: Belongs to the ATP-dependent AMP-binding enzyme family. {ECO:0000305}.
Tissue Specificity: Expressed at low levels in leaves, flowers and developing seeds. {ECO:0000269 PubMed:12805634}.
BioCyc pathways: benzoate biosynthesis I (CoA-dependent, beta-oxidative); benzoate degradation II (aerobic and anaerobic)
GO function: ligase activity (IEA)
GO process: fatty acid metabolic process (IEA)
Domains: AMP-binding enzyme C-terminal domain; AMP-binding, conserved site; AMP-dependent synthetase/ligase

The entry described above is AT2G17650, putative AMP-binding protein (Arabidopsis thaliana).